Fur regulon
Aliivibrio salmonicida LFI1238, CollecTF

Regulator gene: B6EHL8

Repressed targets (7):
- VSAL_I3102s: site AATGAGAATGGTTATTATT at NC_011312.1:271576-271594, EMSA, Northern blot, PSSM site search, PMID 20437149; site GTTGAGATTAGATCTCATT at NC_011312.1:271541-271559, EMSA, Northern blot, PSSM site search, PMID 20437149; site TATCTTATTGATAATTAAT at NC_011312.1:271508-271526, EMSA, Northern blot, PSSM site search, PMID 20437149
- VSAL_I1864: site AATGATAATAATTCTCAAT at NC_011312.1:2000094-2000112, EMSA, Northern blot, PSSM site search, PMID 20437149; site ATTGAGAATTATTATCATT at NC_011312.1:2000094-2000112, EMSA, Northern blot, PSSM site search, PMID 20437149; site ATTCTAATTGAGAATTATT at NC_011312.1:2000088-2000106, EMSA, Northern blot, PSSM site search, PMID 20437149
- VSAL_I0891: site ATTGCGAACTATTATCATA at NC_011312.1:992046-992064, EMSA, Northern blot, PSSM site search, PMID 20437149; site TATGATAATAGTTCGCAAT at NC_011312.1:992046-992064, EMSA, Northern blot, PSSM site search, PMID 20437149; site ATTGCTAATTGTTATGTTA at NC_011312.1:992029-992047, EMSA, Northern blot, PSSM site search, PMID 20437149; site AATATGGATGAATTTTATC at NC_011312.1:992096-992114, EMSA, Northern blot, PSSM site search, PMID 20437149
- VSAL_I2118: site AATAAGATTAAATAACATT at NC_011312.1:2269026-2269044, EMSA, Northern blot, PSSM site search, PMID 20437149; site AATGTTATTTAATCTTATT at NC_011312.1:2269026-2269044, EMSA, Northern blot, PSSM site search, PMID 20437149; site ATTAGAAATGAATGTTATT at NC_011312.1:2269036-2269054, EMSA, Northern blot, PSSM site search, PMID 20437149
- VSAL_I1342: site TATACTAATCATACTAAAT at NC_011312.1:1457516-1457534, EMSA, Northern blot, PSSM site search, PMID 20437149; site ATTCATAATAATTATATTA at NC_011312.1:1457404-1457422, EMSA, Northern blot, PSSM site search, PMID 20437149
- VSAL_I1951: site AATTTGGTTAAATATTATT at NC_011312.1:2088098-2088116, EMSA, Northern blot, PSSM site search, PMID 20437149; site TTTGCTAATAATATTTAAC at NC_011312.1:2088104-2088122, EMSA, Northern blot, PSSM site search, PMID 20437149; site AATTAAAATACTTACCTTT at NC_011312.1:2088135-2088153, EMSA, Northern blot, PSSM site search, PMID 20437149
- VSAL_II0868: site GTTGATAATGATTACTATT at NC_011313.1:953749-953767, EMSA, Northern blot, PSSM site search, PMID 20437149; site AATGATTACTATTAAGATT at NC_011313.1:953755-953773, EMSA, Northern blot, PSSM site search, PMID 20437149; site AATCTTAATAGTAATCATT at NC_011313.1:953755-953773, EMSA, Northern blot, PSSM site search, PMID 20437149; site AATAGTAATCATTATCAAC at NC_011313.1:953749-953767, EMSA, Northern blot, PSSM site search, PMID 20437149; site ATTAACGACTATTTTCAAT at NC_011313.1:953771-953789, EMSA, Northern blot, PSSM site search, PMID 20437149
